# PPY
Organism: Homo sapiens
Protein name: Pancreatic polypeptide prohormone

Receptors in cell-cell communication lists:
- NPY5R (Neuropeptide Y receptor type 5): listed by Baccin 2019 (via LIANA), CellChatDB (via LIANA), CellChatDB v2, CellPhoneDB (via LIANA), CellPhoneDB v5, CellTalkDB, Cellinker (via LIANA), ConnectomeDB2025, EMBRACE (via LIANA), Guide to Pharmacology (via LIANA), LIANA consensus, LRdb, NicheNet v1, NicheNet v2, OmniPath ligrecextra, Pavlicev 2017, Ramilowski 2015, connectomeDB2020, iTALK; NPY signalling; secreted signaling; KEGG: hsa04080; Signaling by Peptide YY; ligand-receptor; secreted ligand; literature supported; stimulation; PMID 8824284
- NPY4R (Neuropeptide Y receptor type 4): listed by CellChatDB (via LIANA), CellChatDB v2, CellPhoneDB (via LIANA), CellPhoneDB v5, CellTalkDB, Cellinker (via LIANA), ConnectomeDB2025, Guide to Pharmacology (via LIANA), LIANA consensus, LRdb, NicheNet v1, NicheNet v2, OmniPath ligrecextra, Pavlicev 2017, Ramilowski 2015, connectomeDB2020, iTALK; NPY signalling; secreted signaling; KEGG: hsa04080; Signaling by Peptide YY; ligand-receptor; secreted ligand; literature supported; stimulation; PMID 18767100, 8643460, 7493937, 16807358, 7592911, 35507650
- NPY1R (Neuropeptide Y receptor type 1): listed by CellChatDB (via LIANA), CellChatDB v2, CellPhoneDB v5, CellTalkDB, ConnectomeDB2025, EMBRACE (via LIANA), LIANA consensus, LRdb, NicheNet v1, NicheNet v2, OmniPath ligrecextra, Pavlicev 2017, Ramilowski 2015, iTALK; NPY signalling; secreted signaling; KEGG: hsa04080; Signaling by Peptide YY; ligand-receptor; putative; PMID 15966750
- NPY2R (Neuropeptide Y receptor type 2): listed by CellChatDB (via LIANA), CellChatDB v2, CellPhoneDB v5, CellTalkDB, ConnectomeDB2025, EMBRACE (via LIANA), LIANA consensus, LRdb, NicheNet v1, NicheNet v2, OmniPath ligrecextra, Pavlicev 2017, Ramilowski 2015, iTALK; NPY signalling; secreted signaling; KEGG: hsa04080; Signaling by Peptide YY; ligand-receptor; putative; predicted; PMID 15966750
- ADRA2A (Alpha-2A adrenergic receptor): listed by CellTalkDB, LIANA consensus, LRdb, NicheNet v1, NicheNet v2, OmniPath ligrecextra; predicted; PMID 32196115
- GRM7 (Metabotropic glutamate receptor 7): listed by CellTalkDB, LIANA consensus, LRdb, NicheNet v1, NicheNet v2, OmniPath ligrecextra; predicted; PMID 32196115
- MTNR1A (Melatonin receptor type 1A): listed by CellTalkDB, LIANA consensus, LRdb, NicheNet v1, NicheNet v2, OmniPath ligrecextra; predicted; PMID 32196115
- GPR83 (G protein-coupled receptor 83): listed by CellChatDB (via LIANA), CellChatDB v2, LIANA consensus, OmniPath ligrecextra; NPY signalling; secreted signaling; KEGG: hsa04080
- NPY6R: listed by CellChatDB (via LIANA), CellChatDB v2, LIANA consensus, OmniPath ligrecextra; NPY signalling; secreted signaling; KEGG: hsa04080
- NPFFR1 (Neuropeptide FF receptor 1): listed by NicheNet v1, NicheNet v2
- NPFFR2 (Neuropeptide FF receptor 2): listed by NicheNet v1, NicheNet v2
- ACKR3 (Atypical chemokine receptor 3): listed by NicheNet v1; predicted
- ADORA1 (Adenosine receptor A1): listed by NicheNet v1; predicted
- ADORA3 (Adenosine receptor A3): listed by NicheNet v1; predicted
- ADRA2B (Alpha-2B adrenergic receptor): listed by NicheNet v1; predicted
- ADRA2C (Alpha-2C adrenergic receptor): listed by NicheNet v1; predicted
- AGTR2 (Type-2 angiotensin II receptor): listed by NicheNet v1; predicted
- APLNR (Apelin receptor): listed by NicheNet v1; predicted
- BDKRB1 (B1 bradykinin receptor): listed by NicheNet v1; predicted
- BDKRB2 (B2 bradykinin receptor): listed by NicheNet v1; predicted
- C3AR1 (C3a anaphylatoxin chemotactic receptor): listed by NicheNet v1; predicted
- C5AR1 (C5a anaphylatoxin chemotactic receptor 1): listed by NicheNet v1; predicted
- CASR (Extracellular calcium-sensing receptor): listed by NicheNet v1; predicted
- CCR1 (C-C chemokine receptor type 1): listed by NicheNet v1; predicted
- CCR10 (C-C chemokine receptor type 10): listed by NicheNet v1; predicted
- CCR2 (C-C chemokine receptor type 2): listed by NicheNet v1; predicted
- CCR3 (C-C chemokine receptor type 3): listed by NicheNet v1; predicted
- CCR4 (C-C chemokine receptor type 4): listed by NicheNet v1; predicted
- CCR5 (C-C chemokine receptor type 5): listed by NicheNet v1; predicted
- CCR6 (C-C chemokine receptor type 6): listed by NicheNet v1; predicted
- CCR7 (C-C chemokine receptor type 7): listed by NicheNet v1; predicted
- CCR8 (C-C chemokine receptor type 8): listed by NicheNet v1; predicted
- CCR9 (C-C chemokine receptor type 9): listed by NicheNet v1; predicted
- CHRM2 (Muscarinic acetylcholine receptor M2): listed by NicheNet v1; predicted
- CHRM4 (Muscarinic acetylcholine receptor M4): listed by NicheNet v1; predicted
- CNR1 (Cannabinoid receptor 1): listed by NicheNet v1; predicted
- CNR2 (Cannabinoid receptor 2): listed by NicheNet v1; predicted
- CXCR1 (C-X-C chemokine receptor type 1): listed by NicheNet v1; predicted
- CXCR2 (C-X-C chemokine receptor type 2): listed by NicheNet v1; predicted
- CXCR3 (C-X-C chemokine receptor type 3): listed by NicheNet v1; predicted
- CXCR4 (C-X-C chemokine receptor type 4): listed by NicheNet v1; predicted
- CXCR5 (C-X-C chemokine receptor type 5): listed by NicheNet v1; predicted
- CXCR6 (C-X-C chemokine receptor type 6): listed by NicheNet v1; predicted
- DRD2 (Dopamine receptor D2): listed by NicheNet v1; predicted
- DRD3 (Dopamine receptor D3): listed by NicheNet v1; predicted
- DRD4 (Dopamine receptor D4): listed by NicheNet v1; predicted
- FPR1 (N-formyl peptide receptor 1): listed by NicheNet v1; predicted
- FPR2 (N-formyl peptide receptor 2): listed by NicheNet v1; predicted
- GABBR1 (Gamma-aminobutyric acid type B receptor subunit 1): listed by NicheNet v1; predicted
- GABBR2 (Gamma-aminobutyric acid type B receptor subunit 2): listed by NicheNet v1; predicted
- GALR1 (Galanin receptor type 1): listed by NicheNet v1; predicted
- GALR2 (Galanin receptor type 2): listed by NicheNet v1; predicted
- GALR3 (Galanin receptor type 3): listed by NicheNet v1; predicted
- GPER1 (G protein-coupled estrogen receptor 1): listed by NicheNet v1; predicted
- GPR17 (Uracil nucleotide/cysteinyl leukotriene receptor): listed by NicheNet v1; predicted
- GPR18 (N-arachidonyl glycine receptor): listed by NicheNet v1; predicted
- GPR55 (G protein-coupled receptor 55): listed by NicheNet v1; predicted
- GRM2 (Metabotropic glutamate receptor 2): listed by NicheNet v1; predicted
- GRM3 (Metabotropic glutamate receptor 3): listed by NicheNet v1; predicted
- GRM4 (Metabotropic glutamate receptor 4): listed by NicheNet v1; predicted
- GRM6 (Metabotropic glutamate receptor 6): listed by NicheNet v1; predicted
- GRM8 (Metabotropic glutamate receptor 8): listed by NicheNet v1; predicted
- HCAR1 (Hydroxycarboxylic acid receptor 1): listed by NicheNet v1; predicted
- HCAR2 (Hydroxycarboxylic acid receptor 2): listed by NicheNet v1; predicted
- HCAR3 (Hydroxycarboxylic acid receptor 3): listed by NicheNet v1; predicted
- HRH3 (Histamine H3 receptor): listed by NicheNet v1; predicted
- HRH4 (Histamine H4 receptor): listed by NicheNet v1; predicted
- HTR1A (5-hydroxytryptamine receptor 1A): listed by NicheNet v1; predicted
- HTR1B (5-hydroxytryptamine receptor 1B): listed by NicheNet v1; predicted
- HTR1D (5-hydroxytryptamine receptor 1D): listed by NicheNet v1; predicted
- HTR1F (5-hydroxytryptamine receptor 1F): listed by NicheNet v1; predicted
- HTR5A (5-hydroxytryptamine receptor 5A): listed by NicheNet v1; predicted
- LPAR1 (Lysophosphatidic acid receptor 1): listed by NicheNet v1; predicted
- LPAR2 (Lysophosphatidic acid receptor 2): listed by NicheNet v1; predicted
- LPAR3 (Lysophosphatidic acid receptor 3): listed by NicheNet v1; predicted
- LPAR5 (Lysophosphatidic acid receptor 5): listed by NicheNet v1; predicted
- MCHR1 (Melanin-concentrating hormone receptor 1): listed by NicheNet v1; predicted
- MTNR1B (Melatonin receptor type 1B): listed by NicheNet v1; predicted
- NMUR1 (Neuromedin-U receptor 1): listed by NicheNet v1; predicted
- NMUR2 (Neuromedin-U receptor 2): listed by NicheNet v1; predicted
- NPBWR1 (Neuropeptides B/W receptor type 1): listed by NicheNet v1; predicted
- NPY4R2 (Neuropeptide Y receptor type 4-2): listed by NicheNet v2
- OPRD1 (Delta-type opioid receptor): listed by NicheNet v1; predicted
- OPRK1 (Kappa-type opioid receptor): listed by NicheNet v1; predicted
- OPRL1 (Nociceptin receptor): listed by NicheNet v1; predicted
- OPRM1 (Mu-type opioid receptor): listed by NicheNet v1; predicted
- OXGR1 (2-oxoglutarate receptor 1): listed by NicheNet v1; predicted
- P2RY12 (P2Y purinoceptor 12): listed by NicheNet v1; predicted
- P2RY13 (P2Y purinoceptor 13): listed by NicheNet v1; predicted
- P2RY14 (P2Y purinoceptor 14): listed by NicheNet v1; predicted
- P2RY4 (P2Y purinoceptor 4): listed by NicheNet v1; predicted
- PPYR1: listed by Qiao 2014
- PTGDR2 (Prostaglandin D2 receptor 2): listed by NicheNet v1; predicted
- PTGER3 (Prostaglandin E2 receptor EP3 subtype): listed by NicheNet v1; predicted
- RXFP3 (Relaxin-3 receptor 1): listed by NicheNet v1; predicted
- RXFP4 (Relaxin-3 receptor 2): listed by NicheNet v1; predicted
- S1PR1 (Sphingosine 1-phosphate receptor 1): listed by NicheNet v1; predicted
- S1PR2 (Sphingosine 1-phosphate receptor 2): listed by NicheNet v1; predicted
- S1PR3 (Sphingosine 1-phosphate receptor 3): listed by NicheNet v1; predicted
- S1PR4 (Sphingosine 1-phosphate receptor 4): listed by NicheNet v1; predicted
- S1PR5 (Sphingosine 1-phosphate receptor 5): listed by NicheNet v1; predicted
- SSTR1 (Somatostatin receptor type 1): listed by NicheNet v1; predicted
- SSTR2 (Somatostatin receptor type 2): listed by NicheNet v1; predicted
- SSTR3 (Somatostatin receptor type 3): listed by NicheNet v1; predicted
- SSTR4 (Somatostatin receptor type 4): listed by NicheNet v1; predicted
- SSTR5 (Somatostatin receptor type 5): listed by NicheNet v1; predicted
- SUCNR1 (Succinate receptor 1): listed by NicheNet v1; predicted
- TAS2R1 (Taste receptor type 2 member 1): listed by NicheNet v1; predicted
- TAS2R10 (Taste receptor type 2 member 10): listed by NicheNet v1; predicted
- TAS2R13 (Taste receptor type 2 member 13): listed by NicheNet v1; predicted
- TAS2R14 (Taste receptor type 2 member 14): listed by NicheNet v1; predicted
- TAS2R16 (Taste receptor type 2 member 16): listed by NicheNet v1; predicted
- TAS2R3 (Taste receptor type 2 member 3): listed by NicheNet v1; predicted
- TAS2R31 (Taste receptor type 2 member 31): listed by NicheNet v1; predicted
- TAS2R38 (Taste receptor type 2 member 38): listed by NicheNet v1; predicted
- TAS2R39 (Taste receptor type 2 member 39): listed by NicheNet v1; predicted
- TAS2R4 (Taste receptor type 2 member 4): listed by NicheNet v1; predicted
- TAS2R40 (Taste receptor type 2 member 40): listed by NicheNet v1; predicted
- TAS2R41 (Taste receptor type 2 member 41): listed by NicheNet v1; predicted
- TAS2R46 (Taste receptor type 2 member 46): listed by NicheNet v1; predicted
- TAS2R60 (Taste receptor type 2 member 60): listed by NicheNet v1; predicted
- TAS2R7 (Taste receptor type 2 member 7): listed by NicheNet v1; predicted